One subsystem of OptFlux repository model iMH805_775, a genome-scale metabolic model of Saccharomyces cerevisiae: 4 reactions.

reaction | equation | compartment | EC | gene rule | PMID
carnitine O-aceyltransferase, mitochondrial | O-Acetylcarnitine + CoA ⇌ Acetyl-CoA + L-Carnitine | mitochondrion | 2.3.1.7 | - | -
carnitine O-acetyltransferase, reverse direction, peroxisomal | Acetyl-CoA + L-Carnitine ⇌ O-Acetylcarnitine + CoA | peroxisome | 2.3.1.7 | - | -
carnitine O-acetyltransferase | Acetyl-CoA + L-Carnitine ⇌ O-Acetylcarnitine + CoA | cytoplasm | - | - | 11329169
carnitine O-acetyltransferase | Acetyl-CoA + L-Carnitine ⇌ O-Acetylcarnitine + CoA | cytoplasm | 2.3.1.7 | - | 11329169

Subsystem: Fatty Acid Metabolism